# G13087 + UDP-N-acetyl-D-galactosamine <=> O-mannose core M3 + UDP
KEGG reaction R12292

Equation:
G13087 + UDP-N-acetyl-D-galactosamine <=> O-mannose core M3 + UDP

Pathways:
Mannose type O-glycan biosynthesis (map00515)
Metabolic pathways (map01100)

Modules:
O-glycan biosynthesis, mannose type (core M3) (M00872)

Enzymes:
protein O-mannose beta-1,3-N-acetylgalactosaminyltransferase (EC 2.4.1.313)

Orthologs:
beta-1,3-N-acetylgalactosaminyltransferase 2 (B3GALNT2, K09654): human B3GALNT2

Cross-references:
RHEA: 37670
